Organism: Geotalea daltonii (strain DSM 22248 / JCM 15807 / FRC-32) (Geobacter daltonii)

Sub-pathway: D-glyceraldehyde 3-phosphate and beta-D-fructose 6-phosphate from D-ribose 5-phosphate and D-xylulose 5-phosphate (non-oxidative stage)
Step 2 of 3: Transaldolase, gene tal (Geob_0911), UniProt B9M1X7, EC 2.2.1.2
  D-sedoheptulose 7-phosphate + D-glyceraldehyde 3-phosphate = D-erythrose 4-phosphate + beta-D-fructose 6-phosphate [RHEA:17053]
  Location: Cytoplasm
  Evidence for the pathway: by sequence model

Pathway: pentose phosphate pathway (carbohydrate degradation) in Geotalea daltonii (strain DSM 22248 / JCM 15807 / FRC-32) (Geobacter daltonii).
